Left side:
- rhamnetin [rhamnetin-3-olate]: CHEBI:192706; formula C16H11O7, charge -1; SMILES COc1cc(O)c2c(=O)c([O-])c(-c3ccc(O)c(O)c3)oc2c1
- S-adenosyl-L-methionine [S-adenosyl-L-methionine zwitterion]: CHEBI:59789; formula C15H23N6O5S, charge 1; SMILES C[S+](CC[C@H]([NH3+])C(=O)[O-])C[C@H]1O[C@@H](n2cnc3c(N)ncnc32)[C@H](O)[C@@H]1O
Right side:
- 3',4',5-trihydroxy-3,7-dimethoxyflavone [3',4',5-trihydroxy-3,7-dimethoxyflavone(1−)]: CHEBI:77710; formula C17H13O7, charge -1; SMILES COc1cc([O-])c2c(=O)c(OC)c(-c3ccc(O)c(O)c3)oc2c1
- S-adenosyl-L-homocysteine [S-adenosyl-L-homocysteine zwitterion]: CHEBI:57856; formula C14H20N6O5S, charge 0; SMILES Nc1ncnc2c1ncn2[C@@H]1O[C@H](CSCC[C@H]([NH3+])C(=O)[O-])[C@@H](O)[C@H]1O
- H(+) [hydron]: CHEBI:15378; formula H, charge 1; SMILES [H+]
Reaction SMILES (left to right): COC1=CC2=C(C(=O)C([O-])=C(C3=CC(O)=C(O)C=C3)O2)C(O)=C1.C[S+](CC[C@H]([NH3+])C(=O)[O-])C[C@H]1O[C@@H](N2C=NC3=C2N=CN=C3N)[C@H](O)[C@@H]1O>>COC1=C(C2=CC(O)=C(O)C=C2)OC2=C(C1=O)/C([O-])=C\C(OC)=C/2.NC1=NC=NC2=C1N=CN2[C@@H]1O[C@H](CSCC[C@H]([NH3+])C(=O)[O-])[C@@H](O)[C@H]1O.[H+]
Status: approved, chemically balanced.

Enzymes curated in Swiss-Prot (2 proteins, 2 organisms):
- Solanum habrochaites (Wild tomato) (Lycopersicon hirsutum): MOMT3, Myricetin 3-O-methyltransferase 3 (M9Z1G5; physiological direction left-to-right; experimental; PMID:22711283)
- Solanum lycopersicum (Tomato) (Lycopersicon esculentum): MOMT3, Myricetin 3-O-methyltransferase 3 (A0A3Q7HYF0; physiological direction left-to-right; experimental; PMID:22711283)

Literature: PMID:22711283

These participants make up RHEA:74763: rhamnetin + S-adenosyl-L-methionine = 3',4',5-trihydroxy-3,7-dimethoxyflavone + S-adenosyl-L-homocysteine + H(+)
Gene Ontology function: GO:0102446 rhamnetin 3-O-methyltransferase activity
Cross-references: MetaCyc RXN-13932
